Organism: Mus musculus

Receptors in cell-cell communication lists:
1. Gnai2 (Guanine nucleotide-binding protein G(i) subunit alpha-2): listed by Baccin 2020, OmniPath ligrecextra; most lists have ligand and receptor the other way round; membrane ligand; curators' verdict: not expressed; PMID 2121366

Ligand: Adcy1
Protein name: Adenylate cyclase type 1